Organism: Clostridium botulinum A str. ATCC 3502
Source: RegPrecise 3
Regulator type: RNA regulatory element
Size: 1 genes in 1 operons
Method: comparative genomics reconstruction; positions are relative to the first gene's start codon

Regulated operons:
Operon proS2
  Element: TTTTATAGCAAAGAA... at -270 (score 117.4)
  proS2 (CBO3344): Prolyl-tRNA synthetase (EC 6.1.1.15) ## Archaeal type

Regulon: T-box(Pro) regulon
Biological process: Amino acid metabolism
Effector: Pro-tRNA
Regulator family: RF00230
Regulog: T-box(Pro) - Clostridiaceae
